Organisms with evidence: Arabidopsis thaliana col
Source: MetaCyc

Reaction steps:
1. (indol-3-yl)acetyl-L-alanine + H2O => (indol-3-yl)acetate + L-alanine (EC 3.5.1.M7)
   enzyme: indole-3-acetyl-L-alanine hydrolase [Arabidopsis thaliana], encoded by ILL6 (At1g44350); cofactors: Mn2+
   enzyme: indole-3-acetyl-L-alanine hydrolase [Arabidopsis thaliana], encoded by ILL2 (At5g56660), ILL4 (At1g51760); cofactors: Mn2+; located in endoplasmic reticulum
2. (indol-3-yl)acetyl-L-leucine + H2O => (indol-3-yl)acetate + L-leucine (EC 3.5.1.M7)
   enzyme: indole-3-acetyl-L-leucine hydrolase, gene not recorded; cofactors: Cu2+, Mn2+
   enzyme: indole-3-acetyl-L-leucine hydrolase [Arabidopsis thaliana], encoded by ILR1; located in endoplasmic reticulum

Genes (4): ILL6, ILL2, ILL4, ILR1

The pathway described above is: indole-3-acetate activation I

Identifier: PWY-1822
Synonyms: IAA biosynthesis from amide-conjugates; IAA deconjugation; indole-3-acetic acid biosynthesis from amide-conjugates; IAA activation I; indole-3-acetic acid activation I
Pathway class: Metabolite Activation
Expected taxonomic range: Viridiplantae
References: PMID 7792599, 10072397, 15749753

Summary:
The phytohormone family of auxins regulates many plant biological processes including cell division, elongation, differentiation, root initiation, tropic responses, flowering, fruit ripening, and senescence [PMID 15749753]. Indole-3-acetic acid (IAA) is the most abundant natural plant auxin.

In addition to de novo synthesis, IAA can be released from its conjugates. In Arabidopsis, the naturally occurring IAA amide conjugates indole-3-acetyl-leucine and indole-3-acetyl-alanine have been reported to be hydrolyzed to release free IAA [Bartel01, Kowalczyk].
